Organism: Clostridium botulinum (strain Alaska E43 / Type E3)

Sub-pathway: UMP from uracil
Step 1 of 1: Uracil phosphoribosyltransferase, gene upp (CLH_0479), UniProt B2UZI9, EC 2.4.2.9
  UMP + diphosphate = 5-phospho-alpha-D-ribose 1-diphosphate + uracil [RHEA:13017]
  Cofactors: Mg(2+)
  Regulation: Allosterically activated by GTP.
  Function: Catalyzes the conversion of uracil and 5-phospho-alpha-D-ribose 1-diphosphate (PRPP) to UMP and diphosphate.
  Evidence for the pathway: by sequence model

Pathway: UMP biosynthesis via salvage pathway (pyrimidine metabolism) in Clostridium botulinum (strain Alaska E43 / Type E3).
